# 9-Chloro-11beta,17,21-trihydroxypregn-4-ene-3,20-dione 21-acetate
KEGG compound C15305
Also called: 9-Chloro-17-hydroxycorticosterone 21-acetate; 9alpha-Chlorocortisol acetate

Properties
Formula: C23H31ClO6
Exact mass: 438.1809
Mol weight: 438.9416

Cross-references
PubChem: 17396302
ChEBI: 79807
NIKKAJI: J2.793.772A
